ARHGEF28 (190 kDa guanine nucleotide exchange factor)
Signalling relations curated in SPIKE. Organism: Homo sapiens.

Member of: ARHGEFs (family)